Curated chemical-gene interactions, Comparative Toxicogenomics Database
Organism: Spodoptera exigua

Interactions in context:
- CNC protein inhibits the reaction [[the compound results in decreased abundance of Reactive Oxygen Species] inhibits the reaction [chlorantranilipole results in increased expression of GSTE6 mRNA]] (PMID 30857628)
- CNC protein inhibits the reaction [[the compound results in decreased abundance of Reactive Oxygen Species] inhibits the reaction [Chlorpyrifos results in increased expression of GSTE6 mRNA]] (PMID 30857628)
- CNC protein inhibits the reaction [[the compound results in decreased abundance of Reactive Oxygen Species] inhibits the reaction [cyhalothrin results in increased expression of GSTE6 mRNA]] (PMID 30857628)
- [the compound results in decreased abundance of Reactive Oxygen Species] inhibits the reaction [chlorantranilipole results in increased expression of GSTE6 mRNA] (PMID 30857628)
- [the compound results in decreased abundance of Reactive Oxygen Species] inhibits the reaction [Chlorpyrifos results in increased expression of GSTE6 mRNA] (PMID 30857628)
- [the compound results in decreased abundance of Reactive Oxygen Species] inhibits the reaction [cyhalothrin results in increased expression of GSTE6 mRNA] (PMID 30857628)

Compound: Acetylcysteine (MeSH D000111)
